A biochemical reaction

Equation:
Neomycin C <=> Neomycin B

Compounds:
- Neomycin B (C01737, C23H46N6O13)
- Neomycin C (C15652, C23H46N6O13)

Substrate-product pairs:
- Neomycin B / Neomycin C (RC01780)

Pathways:
- Neomycin, kanamycin and gentamicin biosynthesis (map00524)
- Biosynthesis of secondary metabolites (map01110)

Name of this reaction: neomycin-C 5'''-epimerase
KEGG reaction R08904

Enzymes:
- (EC 5.1.3.-)

Orthologs:
- neomycin C epimerase (neoN, neoH, K13557)

Comment:
- radical SAM enzyme, epimerization at C-5'''
